Carnitine-Acylcarnitine Translocase Deficiency (SMP0000517, PW000493)

Organism: Homo sapiens
Category: Metabolite Pathway / Disease

Description
Carnitine-acylcarnitine translocase deficiency, also called CACT deficiency, is an extremely rare inherited inborn error of metabolism (IEM) of fatty acid oxidation. It is an autosomal recessive disorder caused by a defective carnitine-acylcarnitine translocase gene. Carnitine-acylcarnitine translocase is a transporter protein that is responsible for transporting carnitine-fatty acid complexes and carnitine across the inner mitochondrial membrane. Defects in the CACT enzyme prevent the shuttle-like action of carnitine from moving fatty acids across the mitochondrial membrane and therefore there is decreased fatty acid catabolism. As a result, CACT deficiency prevents the body from using certain fats for energy, particularly during periods without food (fasting). Individuals with CACT may have extremely low levels of ketones (hypoketosis) and low blood sugar (hypoglycemia). Together these signs are called hypoketotic hypoglycemia. Signs and symptoms of this disorder usually begin soon after birth and may include breathing problems, seizures, and an irregular heartbeat (arrhythmia). Individuals with CACT deficiency also usually have excess ammonia in the blood (hyperammonemia), an enlarged liver (hepatomegaly), and a weakened heart muscle (cardiomyopathy). Many CACT-deficient newborns do not survive. Others who are afflicted with a milder form of the disorder develop signs and symptoms in early childhood and are at risk for nervous system damage, liver failure, coma, and death.

Reactions and transport
1. Adenosine triphosphate + Tetracosanoic acid + Coenzyme A => Adenosine diphosphate + Tetracosanoyl-CoA; catalyst: Long-chain-fatty-acid--CoA ligase 1 (ACSL1); EC 6.2.1.3; in Cytosol
2. Transport: Tetracosanoyl-CoA [Cytosol] => Tetracosanoyl-CoA [Peroxisome]; transporter: ATP-binding cassette sub-family D (ABCD1, ABCD2)
3. Adenosine triphosphate + Hexacosanoic acid + Coenzyme A => Adenosine diphosphate + Hexacosanoyl-CoA; catalyst: Long-chain-fatty-acid--CoA ligase 1 (ACSL1); EC 6.2.1.3; in Cytosol
4. Transport: Hexacosanoyl-CoA [Cytosol] => Hexacosanoyl-CoA [Peroxisome]; transporter: ATP-binding cassette sub-family D (ABCD1, ABCD2)
5. Transport: Dodecanoic acid [Peroxisome] => Dodecanoic acid [Cytosol]; transporter: Peroxisomal membrane protein 11C (PEX11G)
6. Transport: Dodecanoic acid [Cytosol] => Dodecanoic acid [Mitochondrion]; transporter: Mitochondrial carnitine/acylcarnitine carrier protein (SLC25A20)
7. Coenzyme A + Dodecanoic acid => Lauroyl-CoA + L-Carnitine; catalyst: Carnitine O-palmitoyltransferase 2, mitochondrial (CPT2); EC 2.3.1.21; in Cytosol
8. Lauroyl-CoA => Coenzyme A + Dodecanoic acid; catalyst: Peroxisomal carnitine O-octanoyltransferase (CROT); EC 2.3.1.137; in Peroxisome
9. L-Acetylcarnitine + L-Carnitine => Coenzyme A + Acetyl-CoA; catalyst: Carnitine O-acetyltransferase (CRAT); EC 2.3.1.7; in Mitochondrion
10. L-Carnitine + Acetyl-CoA => Coenzyme A + L-Acetylcarnitine; catalyst: Carnitine O-acetyltransferase (CRAT); EC 2.3.1.7; in Peroxisome
11. Transport: L-Acetylcarnitine [Cytosol] => L-Acetylcarnitine [Mitochondrial Matrix]; transporter: Mitochondrial carnitine/acylcarnitine carrier protein (SLC25A20)
12. Transport: L-Acetylcarnitine [Peroxisome] => L-Acetylcarnitine [Cytosol]; transporter: Peroxisomal membrane protein (PEX14, PEX13)

Linked pathways
Beta oxidation via Tetracosanoyl-CoA, Acetyl-CoA, Tetradecanoyl-CoA; Beta oxidation via Hexacosanoyl-CoA, Lauroyl-CoA, Acetyl-CoA; Beta oxidation via Lauroyl-CoA, Acetyl-CoA

Proteins
ATP-binding cassette sub-family D member 1 (ABCD1, P33897); ATP-binding cassette sub-family D member 2 (ABCD2, Q9UBJ2); Peroxisomal membrane protein PEX13 (PEX13, Q92968); Peroxisomal membrane protein PEX14 (PEX14, O75381); Carnitine O-acetyltransferase (CRAT, P43155); Peroxisomal membrane protein 11C (PEX11G, Q96HA9); Mitochondrial carnitine/acylcarnitine carrier protein (SLC25A20, O43772); Carnitine O-palmitoyltransferase 2, mitochondrial (CPT2, P23786); Long-chain-fatty-acid--CoA ligase 1 (ACSL1, P33121); Peroxisomal carnitine O-octanoyltransferase (CROT, Q9UKG9)

Metabolites
Acetyl-CoA; Adenosine diphosphate; Adenosine triphosphate; Coenzyme A; Dodecanoic acid; Hexacosanoic acid; Hexacosanoyl-CoA; L-Acetylcarnitine; L-Carnitine; Lauroyl-CoA; Tetracosanoic acid; Tetracosanoyl-CoA; Tetradecanoyl-CoA

References
PMID 8054358, PMID 444549, PMID 15466478, PMID 10407780, PMID 10051453, PMID 11673457, PMID 10527927, PMID 1607358, PMID 8584017, PMID 14702039, PMID 10486279